Reaction: H2O + Galactosylglycerol <-> Glycerol + D-Galactose (SABIO-RK)
Pathways: Galactose metabolism
KEGG Reaction: R01104